glycogen biosynthesis I (from ADP-D-Glucose)

Organism: Mus musculus
Source: MouseCyc (gene list; steps from MetaCyc)

Identifier: GLYCOGENSYNTH-PWY
Pathway class: Glycogen and Starch Biosynthesis
Expected taxonomic range: Bacteria
Key reactions: glycogen synthase

Steps:
1. D-glucopyranose 6-phosphate <=> α-D-glucopyranose 1-phosphate (EC 5.4.2.2; PHOSPHOGLUCMUT-RXN)
2. H+ + α-D-glucopyranose 1-phosphate + ATP => ADP-α-D-glucose + diphosphate (EC 2.7.7.27; GLUC1PADENYLTRANS-RXN)
3. ADP-α-D-glucose + a (1→4)-α-D-glucan => ADP + a (1→4)-α-D-glucan (EC 2.4.1.21; GLYCOGENSYN-RXN)
4. a (1→4)-α-D-glucan => a glycogen (EC 2.4.1.18; GLYCOGEN-BRANCH-RXN)

Genes (1): Gbe1
